Reaction: dTDP-beta-L-rhamnose + alpha-D-Man-(1->2)-alpha-D-Man-(1->3)-alpha-D-Gal-di-trans,octa-cis-undecaprenyl diphosphate = alpha-L-Rha-(1->2)-alpha-D-Man-(1->2)-alpha-D-Man-(1->3)-alpha-D-Gal-di-trans,octa-cis-undecaprenyl diphosphate + dTDP + H(+)
Mass and charge balanced.
Compounds:
- dTDP-beta-L-rhamnose (MNXM1106112; chebi:57510), C16H24N2O15P2, charge -2, SMILES CC1=CN([C@H]2C[C@H](O)[C@@H](COP(=O)([O-])OP(=O)([O-])O[C@H]3O[C@@H](C)[C@H](O)[C@@H](O)[C@H]3O)O2)C(=O)NC1=O
- alpha-D-Man-(1->2)-alpha-D-Man-(1->3)-alpha-D-Gal-di-trans,octa-cis-undecaprenyl diphosphate (MNXM1128736; chebi:167471), C73H120O22P2, charge -2, SMILES CC(C)=CCC/C(C)=C/CC/C(C)=C/CC/C(C)=C\CC/C(C)=C\CC/C(C)=C\CC/C(C)=C\CC/C(C)=C\CC/C(C)=C\CC/C(C)=C\CC/C(C)=C\COP(=O)([O-])OP(=O)([O-])O[C@H]1O[C@H](CO)[C@H](O)[C@H](O[C@H]2O[C@H](CO)[C@@H](O)[C@H](O)[C@@H]2O[C@H]2O[C@H](CO)[C@@H](O)[C@H](O)[C@@H]2O)[C@H]1O
- alpha-L-Rha-(1->2)-alpha-D-Man-(1->2)-alpha-D-Man-(1->3)-alpha-D-Gal-di-trans,octa-cis-undecaprenyl diphosphate (MNXM1128737; chebi:167472), C79H130O26P2, charge -2, SMILES CC(C)=CCC/C(C)=C/CC/C(C)=C/CC/C(C)=C\CC/C(C)=C\CC/C(C)=C\CC/C(C)=C\CC/C(C)=C\CC/C(C)=C\CC/C(C)=C\CC/C(C)=C\COP(=O)([O-])OP(=O)([O-])O[C@H]1O[C@H](CO)[C@H](O)[C@H](O[C@H]2O[C@H](CO)[C@@H](O)[C@H](O)[C@@H]2O[C@H]2O[C@H](CO)[C@@H](O)[C@H](O)[C@@H]2O[C@@H]2O[C@@H](C)[C@H](O)[C@@H](O)[C@H]2O)[C@H]1O
- dTDP (MNXM152; chebi:58369), C10H13N2O11P2, charge -3, SMILES CC1=CN([C@H]2C[C@H](O)[C@@H](COP(=O)([O-])OP(=O)([O-])[O-])O2)C(=O)NC1=O
- H(+) (MNXM1; mnx:PROTON), H, charge 1, SMILES [H+]

The same reaction in each source database:
- MetaCyc: dTDP-beta-L-rhamnose + alpha-D-Man-(1->2)-alpha-D-Man-(1->3)-alpha-D-Gal-PP-Und => alpha-L-Rha-(1->2)-alpha-D-Man-(1->2)-alpha-D-Man-(1->3)-alpha-D-Gal-PP-Und + dTDP + H+
- Rhea: alpha-D-Man-(1->2)-alpha-D-Man-(1->3)-alpha-D-Gal-di-trans,octa-cis-undecaprenyl diphosphate + dTDP-beta-L-rhamnose = alpha-L-Rha-(1->2)-alpha-D-Man-(1->2)-alpha-D-Man-(1->3)-alpha-D-Gal-di-trans,octa-cis-undecaprenyl diphosphate + dTDP + H(+)

Names: dTDP-Rha:alpha-D-Man-(1->3)-alpha-D-Gal diphosphoundecaprenol alpha-1,2-rahmnosyltransferase
EC numbers: 2.4.1.381 (dTDP-Rha:alpha-D-Man-(1->3)-alpha-D-Gal diphosphoundecaprenol alpha-1,2-rahmnosyltransferase)
Source identifiers: MetaCyc RXN-21848, Rhea 66972
MetaNetX MNXR193463
